MNXR191479: reaction in the MetaNetX namespace

Reaction: (Z)-1-(glutathion-S-yl)-N-hydroxy-omega-(methylsulfanyl)butan-1-imine (MNXM10224) + H2O (WATER) = 1-(methylsulfanyl)-4-aci-nitrobutane (MNXM1104979) + glutathione (MNXM490899)
Mass and charge balanced.
Compounds:
- (Z)-1-(glutathion-S-yl)-N-hydroxy-omega-(methylsulfanyl)butan-1-imine (MNXM10224; metacycM:CPD-12390), C15H25N4O7S2, charge -1, SMILES CSCCC/C(=N/O)SC[C@H](NC(=O)CC[C@H]([NH3+])C(=O)[O-])C(=O)NCC(=O)[O-]
- H2O (WATER; mnx:WATER), H2O, charge 0, SMILES [H]O[H]
- 1-(methylsulfanyl)-4-aci-nitrobutane (MNXM1104979; metacycM:CPD-12389), C5H11NO2S, charge 0, SMILES CSCCC/C=[N+](\[O-])O
- glutathione (MNXM490899; chebi:57925), C10H16N3O6S, charge -1, SMILES [NH3+][C@@H](CCC(=O)N[C@@H](CS)C(=O)NCC(=O)[O-])C(=O)[O-]

The same reaction in each source database:
- MetaCyc RXN-11422: 1-(methylsulfanyl)-4-aci-nitrobutane + glutathione => (Z)-1-(glutathion-S-yl)-N-hydroxy-omega-(methylsulfanyl)butan-1-imine + H2O
